Pathway: fatty acid biosynthesis
Organism: Aspergillus clavatus (strain ATCC 1007 / CBS 513.65 / DSM 816 / NCTC 3887 / NRRL 1 / QM 1276 / 107)

Class: Lipid metabolism

Member: Very-long-chain 3-oxoacyl-CoA reductase, gene ACLA_070510, UniProt A1C6J8, EC 1.1.1.330
  a very-long-chain (3R)-3-hydroxyacyl-CoA + NADP(+) = a very-long-chain 3-oxoacyl-CoA + NADPH + H(+) [RHEA:48680]
  Location: Endoplasmic reticulum membrane; Single-pass membrane protein
  Function: Component of the microsomal membrane bound fatty acid elongation system, which produces the 26-carbon very long-chain fatty acids (VLCFA) from palmitate. Catalyzes the reduction of the 3-ketoacyl-CoA intermediate that is formed in each cycle of fatty acid elongation. VLCFAs serve as precursors for ceramide and sphingolipids.
  Evidence for the pathway: by similarity
